Published model iRS1597: Transport
Organism: Arabidopsis thaliana
90 reactions.
The model file names no subsystems; reactions are grouped by the subsystem or pathway that their identifiers have in BiGG, VMH, KEGG or MetaCyc, so a group may be only a fragment of its pathway.

1. Starch drain
   Starch [plastid] → C00369_biomass [cytoplasm]

2. Pyruvate transporter
   Pyruvate [cytoplasm] ⇌ Pyruvate [mitochondrion]

3. Serine transporter
   L-Serine [mitochondrion] ⇌ L-Serine [cytoplasm]

4. Serine transporter
   L-Serine [cytoplasm] ⇌ L-Serine [peroxisome]

5. ATP transporter
   ATP [cytoplasm] ⇌ ATP [mitochondrion]

6. ADP transporter
   ADP [cytoplasm] ⇌ ADP [mitochondrion]

7. AMP transporter
   AMP [cytoplasm] ⇌ AMP [mitochondrion]

8. CoA
   CoA [cytoplasm] ⇌ CoA [mitochondrion]

9. CO2 transporter
   CO2 [cytoplasm] ⇌ CO2 [mitochondrion]

10. Acetate transporter
   Acetate [cytoplasm] ⇌ Acetate [mitochondrion]

11. Phosphate transporter/Dicarboxylate translocator
   Orthophosphate [cytoplasm] ⇌ Orthophosphate [mitochondrion]

12. Malate transporter/Dicarboxylate translocator
   (S)-Malate [cytoplasm] ⇌ (S)-Malate [mitochondrion]

13. H2O transporter
   H2O [cytoplasm] ⇌ H2O [mitochondrion]

14. Proton transporter
   H+ [cytoplasm] ⇌ H+ [mitochondrion]

15. Glutamine transporter
   L-Glutamine [cytoplasm] ⇌ L-Glutamine [mitochondrion]

16. ThPP transporter
   Thiamin diphosphate [cytoplasm] ⇌ Thiamin diphosphate [mitochondrion]

17. Oxigen transport
   Oxygen [cytoplasm] ⇌ Oxygen [mitochondrion]

18. NH3 transport
   NH3 [cytoplasm] ⇌ NH3 [mitochondrion]

19. Succinate transporter
   Succinate [cytoplasm] ⇌ Succinate [mitochondrion]

20. Phosphate transporter/Dicarboxylate translocator
   Diphosphate [cytoplasm] ⇌ Diphosphate [mitochondrion]

21. Isocitrate transporter
   Isocitrate [cytoplasm] ⇌ Isocitrate [mitochondrion]

22. L-Ornithine transporter
   L-Ornithine [cytoplasm] ⇌ L-Ornithine [mitochondrion]

23. L-Citrulline transporter
   L-Citrulline [cytoplasm] ⇌ L-Citrulline [mitochondrion]

24. Citrate transporter
   Citrate [cytoplasm] ⇌ Citrate [mitochondrion]

25. Aspartate transporter
   L-Aspartate [cytoplasm] ⇌ L-Aspartate [mitochondrion]

26. Glutamate transporter
   L-Glutamate [cytoplasm] ⇌ L-Glutamate [mitochondrion]

27. Oxaloacetate transporter
   Oxaloacetate [cytoplasm] ⇌ Oxaloacetate [mitochondrion]

28. alpha-ketoglutarate transporters
   2-Oxoglutarate [cytoplasm] ⇌ 2-Oxoglutarate [mitochondrion]

29. Glycine transporter
   Glycine [cytoplasm] ⇌ Glycine [mitochondrion]

30. Glucose translocator
   alpha-D-Glucose [cytoplasm] ⇌ alpha-D-Glucose [plastid]

31. Phosphate transporter/Dicarboxylate translocator
   Orthophosphate [cytoplasm] ⇌ Orthophosphate [plastid]

32. Malate transporter
   (S)-Malate [cytoplasm] ⇌ (S)-Malate [plastid]

33. Oxaloacetate transporter
   Oxaloacetate [cytoplasm] ⇌ Oxaloacetate [plastid]

34. Sulfate transporter
   Sulfate [cytoplasm] ⇌ Sulfate [plastid]

35. NH3 transport
   NH3 [cytoplasm] ⇌ NH3 [plastid]

36. Nitrite transporter
   Nitrite [cytoplasm] ⇌ Nitrite [plastid]

37. Maltose transporter
   Maltose [plastid] ⇌ Maltose [cytoplasm]

38. Glycolate transporter
   Glycolate [cytoplasm] ⇌ Glycolate [plastid]

39. alpha-ketoglutarate translocator
   2-Oxoglutarate [cytoplasm] ⇌ 2-Oxoglutarate [plastid]

40. H2O transport
   H2O [cytoplasm] ⇌ H2O [plastid]

41. CO2 fixation
   CO2 [cytoplasm] ⇌ CO2 [plastid]

42. ATP transporter
   ATP [cytoplasm] ⇌ ATP [plastid]

43. ADP transporter
   ADP [cytoplasm] ⇌ ADP [plastid]

44. Proton transporter
   H+ [cytoplasm] ⇌ H+ [plastid]

45. Glutamate transporter
   L-Glutamate [cytoplasm] ⇌ L-Glutamate [plastid]

46. Oxigen transport
   Oxygen [cytoplasm] ⇌ Oxygen [plastid]

47. Phosphate transporter/Dicarboxylate translocator
   Diphosphate [cytoplasm] ⇌ Diphosphate [plastid]

48. Glutamine transporter
   L-Glutamine [cytoplasm] ⇌ L-Glutamine [plastid]

49. L-Ornithine transporter
   L-Ornithine [cytoplasm] ⇌ L-Ornithine [plastid]

50. Pyruvate transporter
   Pyruvate [cytoplasm] ⇌ Pyruvate [plastid]

51. L-Citrulline transporter
   L-Citrulline [cytoplasm] ⇌ L-Citrulline [plastid]

52. Fatty accid in plastid
   Hexadecanoic acid [plastid] → Hexadecanoic acid [cytoplasm]

53. Fatty acid transporter(for beta oxidation)
   Hexadecanoic acid [cytoplasm] ⇌ Hexadecanoic acid [peroxisome]

54. phosphoenolpyruvate transporter
   Phosphoenolpyruvate [cytoplasm] ⇌ Phosphoenolpyruvate [plastid]

55. 2-phosphoglycerate transporter
   2-Phospho-D-glycerate [cytoplasm] ⇌ 2-Phospho-D-glycerate [plastid]

56. alpha-D-Glucose 6-phosphate transporter
   alpha-D-Glucose 6-phosphate [cytoplasm] ⇌ alpha-D-Glucose 6-phosphate [plastid]

57. Triose phosphate translocator (G3P)
   D-Glyceraldehyde 3-phosphate [cytoplasm] ⇌ D-Glyceraldehyde 3-phosphate [plastid]

58. Triose phosphate trasnlocator (glyceroneP)
   Glycerone phosphate [cytoplasm] ⇌ Glycerone phosphate [plastid]

59. Triose phosphate translocator (3-phosphoglycerate)
   3-Phospho-D-glycerate [cytoplasm] ⇌ 3-Phospho-D-glycerate [plastid]

60. Sulfate transporter
   Sulfate [cytoplasm] ⇌ Sulfate [vacuole]

61. Malate transporter
   (S)-Malate [cytoplasm] ⇌ (S)-Malate [vacuole]

62. Nitrate transporter
   Nitrate [cytoplasm] ⇌ Nitrate [vacuole]

63. Sucrose transporter
   Sucrose [cytoplasm] ⇌ Sucrose [vacuole]

64. Citrate transporter
   Citrate [cytoplasm] ⇌ Citrate [vacuole]

65. Glycine transport
   Glycine [cytoplasm] ⇌ Glycine [peroxisome]

66. Phosphate transporter/Dicarboxylate translocator
   Diphosphate [cytoplasm] ⇌ Diphosphate [peroxisome]

67. H2O transporter
   H2O [cytoplasm] ⇌ H2O [peroxisome]

68. Oxigen transport
   Oxygen [cytoplasm] ⇌ Oxygen [peroxisome]

69. Glycerate transport
   D-Glycerate [peroxisome] ⇌ D-Glycerate [cytoplasm]

70. Glycerate transport
   D-Glycerate [cytoplasm] ⇌ D-Glycerate [plastid]

71. Citrate transporter
   Citrate [cytoplasm] ⇌ Citrate [peroxisome]

72. Succinate transporter
   Succinate [cytoplasm] ⇌ Succinate [peroxisome]

73. Isocitrate transporter
   Isocitrate [cytoplasm] ⇌ Isocitrate [peroxisome]

74. Oxaloacetate transporter
   Oxaloacetate [cytoplasm] ⇌ Oxaloacetate [peroxisome]

75. Proton transporter
   H+ [cytoplasm] ⇌ H+ [peroxisome]

76. CoA
   CoA [cytoplasm] ⇌ CoA [peroxisome]

77. Glycolate transporter
   Glycolate [cytoplasm] ⇌ Glycolate [peroxisome]

78. alpha-ketoglutarate translocator
   2-Oxoglutarate [cytoplasm] ⇌ 2-Oxoglutarate [peroxisome]

79. Glutamate translocator
   L-Glutamate [cytoplasm] ⇌ L-Glutamate [peroxisome]

80. Malate transporter/Dicarboxylate translocator
   (S)-Malate [cytoplasm] ⇌ (S)-Malate [peroxisome]

81. ATP transporter
   ATP [cytoplasm] ⇌ ATP [peroxisome]

82. AMP transporter
   AMP [cytoplasm] ⇌ AMP [peroxisome]

83. V0001
   Folate [cytoplasm] → Folate [vacuole]

84. V0002
   Riboflavin [cytoplasm] → Riboflavin [vacuole]

85. V0003
   Biotin [cytoplasm] → Biotin [vacuole]

86. V0004
   Chlorophyll a [cytoplasm] → Chlorophyll a [vacuole]

87. V0005
   Ubiquinone [cytoplasm] → Ubiquinone [vacuole]

88. V0006
   Thiamine [cytoplasm] → Thiamine [vacuole]

89. V0007
   Nicotinamide [cytoplasm] → Nicotinamide [vacuole]

90. V0008
   CoA [cytoplasm] → CoA [vacuole]